MNXR181772: aldehyde dehydrogenase [NAD(P)+]

Reaction: NADH (MNXM10) + (6Z,9Z,12Z)-octadecatrienoate (MNXM3995) = cis-9-octadecenal (MNXM737572) + NAD(+) (MNXM8) + H2O (WATER)
Not balanced or not checked.
Compounds:
- NADH (MNXM10; chebi:57945), C21H27N7O14P2, charge -2, SMILES NC(=O)C1=CN([C@@H]2O[C@H](COP(=O)([O-])OP(=O)([O-])OC[C@H]3O[C@@H](N4C=NC5=C4N=CN=C5N)[C@H](O)[C@@H]3O)[C@@H](O)[C@H]2O)C=CC1
- (6Z,9Z,12Z)-octadecatrienoate (MNXM3995; chebi:32391), C18H29O2, charge -1, SMILES CCCCC/C=C\C/C=C\C/C=C\CCCCC(=O)[O-]
- cis-9-octadecenal (MNXM737572; metacycM:CPD-12667), C18H34O, charge 0, SMILES CCCCCCCC/C=C\CCCCCCCC=O
- NAD(+) (MNXM8; chebi:57540), C21H26N7O14P2, charge -1, SMILES NC(=O)C1=CC=C[N+]([C@@H]2O[C@H](COP(=O)([O-])OP(=O)([O-])OC[C@H]3O[C@@H](N4C=NC5=C4N=CN=C5N)[C@H](O)[C@@H]3O)[C@@H](O)[C@H]2O)=C1
- H2O (WATER; mnx:WATER), H2O, charge 0, SMILES [H]O[H]
EC numbers: 1.2.1.5 (aldehyde dehydrogenase [NAD(P)(+)])

The same reaction in each source database:
- ModelSEED rxn36455 (aldehyde dehydrogenase [NAD(P)+]; ALDEHYDE-DEHYDROGENASE-NADORNOP+-RXN.c.metaexp.CPD-12667_CPD-8117_NAD_NADH; ALDH; aldehyde:NAD(P)+ oxidoreductase): H2O + NAD + 9-octadecenal = NADH + 6 H+ + Gamolenic acid
